Participants:
- a tRNA with a 3' CCA end: GENERIC:10468; reactive part tRNA 3'-terminal nucleotidyl-cytidyl-cytidyl-adenosine residue (CHEBI:83071)
- ATP [ATP(4−)]: CHEBI:30616; formula C10H12N5O13P3, charge -4; SMILES Nc1ncnc2c1ncn2[C@@H]1O[C@H](COP(=O)([O-])OP(=O)([O-])OP(=O)([O-])[O-])[C@@H](O)[C@H]1O
- 2 x CTP [CTP(4−)]: CHEBI:37563; formula C9H12N3O14P3, charge -4; SMILES Nc1ccn([C@@H]2O[C@H](COP(=O)([O-])OP(=O)([O-])OP(=O)([O-])[O-])[C@@H](O)[C@H]2O)c(=O)n1
- a tRNA with a 3' CCACCA end: GENERIC:18655; reactive part a tRNA with a 3' CCACCA end (CHEBI:195187)
- 3 x diphosphate [diphosphate(3−)]: CHEBI:33019; formula HO7P2, charge -3; SMILES O=P([O-])([O-])OP(=O)([O-])O
Reaction SMILES (left to right): *[C@@H]1O[C@H](COP(*)(=O)[O-])[C@@H](OP(=O)([O-])OC[C@H]2O[C@@H](N3C=CC(N)=NC3=O)[C@H](O)[C@@H]2OP(=O)([O-])OC[C@H]2O[C@@H](N3C=CC(N)=NC3=O)[C@H](O)[C@@H]2OP(=O)([O-])OC[C@H]2O[C@@H](N3C=NC4=C3N=CN=C4N)[C@H](O)[C@@H]2O)[C@H]1O.NC1=NC(=O)N([C@@H]2O[C@H](COP(=O)([O-])OP(=O)([O-])OP(=O)([O-])[O-])[C@@H](O)[C@H]2O)C=C1.NC1=NC(=O)N([C@@H]2O[C@H](COP(=O)([O-])OP(=O)([O-])OP(=O)([O-])[O-])[C@@H](O)[C@H]2O)C=C1.NC1=NC=NC2=C1N=CN2[C@@H]1O[C@H](COP(=O)([O-])OP(=O)([O-])OP(=O)([O-])[O-])[C@@H](O)[C@H]1O>>*[C@@H]1O[C@H](COP(*)(=O)[O-])[C@@H](OP(=O)([O-])OC[C@H]2O[C@@H](N3C=CC(N)=NC3=O)[C@H](O)[C@@H]2OP(=O)([O-])OC[C@H]2O[C@@H](N3C=CC(N)=NC3=O)[C@H](O)[C@@H]2OP(=O)([O-])OC[C@H]2O[C@@H](N3C=NC4=C3N=CN=C4N)[C@H](O)[C@@H]2OP(=O)([O-])OC[C@H]2O[C@@H](N3C=CC(N)=NC3=O)[C@H](O)[C@@H]2OP(=O)([O-])OC[C@H]2O[C@@H](N3C=CC(N)=NC3=O)[C@H](O)[C@@H]2OP(=O)([O-])OC[C@H]2O[C@@H](N3C=NC4=C3N=CN=C4N)[C@H](O)[C@@H]2O)[C@H]1O.O=P([O-])([O-])OP(=O)([O-])O.O=P([O-])([O-])OP(=O)([O-])O.O=P([O-])([O-])OP(=O)([O-])O
Status: approved, chemically balanced.

Enzymes curated in Swiss-Prot (361 proteins, 361 organisms):
- Archaeoglobus fulgidus (strain ATCC 49558 / DSM 4304 / JCM 9628 / NBRC 100126 / VC-16): cca, CCA-adding enzyme (O28126; physiological direction left-to-right; experimental; PMID:25640237)
- Escherichia coli (strain K12): cca, Multifunctional CCA protein (P06961; physiological direction left-to-right; experimental; PMID:22076379)
- Homo sapiens (Human): TRNT1, CCA tRNA nucleotidyltransferase 1, mitochondrial (Q96Q11; physiological direction left-to-right; experimental; PMID:22076379, PMID:25640237)
- Saccharolobus shibatae (strain ATCC 51178 / DSM 5389 / JCM 8931 / NBRC 15437 / B12) (Sulfolobus shibatae): cca, CCA-adding enzyme (P77978; physiological direction left-to-right; experimental; PMID:22076379)
- Acidovorax ebreus (strain TPSY) (Diaphorobacter sp. (strain TPSY)): cca, Multifunctional CCA protein (B9MCK1; physiological direction left-to-right; by sequence model)
- Acidovorax sp. (strain JS42): cca, Multifunctional CCA protein (A1W3D0; physiological direction left-to-right; by sequence model)
- Acinetobacter baumannii (strain AB0057): cca, Multifunctional CCA protein (B7I3L8; physiological direction left-to-right; by sequence model)
- Acinetobacter baumannii (strain AB307-0294): cca, Multifunctional CCA protein (B7GZN3; physiological direction left-to-right; by sequence model)
- Acinetobacter baumannii (strain ACICU): cca, Multifunctional CCA protein (B2HV23; physiological direction left-to-right; by sequence model)
- Acinetobacter baumannii (strain ATCC 17978 / DSM 105126 / CIP 53.77 / LMG 1025 / NCDC KC755 / 5377): cca, Multifunctional CCA protein (A3M767; physiological direction left-to-right; by sequence model)
- Acinetobacter baumannii (strain AYE): cca, Multifunctional CCA protein (B0VBE4; physiological direction left-to-right; by sequence model)
- Acinetobacter baumannii (strain SDF): cca, Multifunctional CCA protein (B0VUU0; physiological direction left-to-right; by sequence model)
- Acinetobacter baylyi (strain ATCC 33305 / BD413 / ADP1): cca, Multifunctional CCA protein (Q6FA38; physiological direction left-to-right; by sequence model)
- Actinobacillus pleuropneumoniae serotype 5b (strain L20): cca, Multifunctional CCA protein (A3N0S5; physiological direction left-to-right; by sequence model)
- Actinobacillus pleuropneumoniae serotype 7 (strain AP76): cca, Multifunctional CCA protein (B3GXR2; physiological direction left-to-right; by sequence model)
- Actinobacillus succinogenes (strain ATCC 55618 / DSM 22257 / CCUG 43843 / 130Z): cca, CCA-adding enzyme (A6VN94; physiological direction left-to-right; by sequence model)
- Aeromonas hydrophila: cca, CCA-adding enzyme (P45749; physiological direction left-to-right; by similarity)
- Aeromonas hydrophila subsp. hydrophila (strain ATCC 7966 / DSM 30187 / BCRC 13018 / CCUG 14551 / JCM 1027 / KCTC 2358 / NCIMB 9240 / NCTC 8049): cca, Multifunctional CCA protein (A0KPN1; physiological direction left-to-right; by sequence model)
- Aeromonas salmonicida (strain A449): cca, Multifunctional CCA protein (A4SIG1; physiological direction left-to-right; by sequence model)
- Aeropyrum pernix (strain ATCC 700893 / DSM 11879 / JCM 9820 / NBRC 100138 / K1): cca, CCA-adding enzyme (Q9YB04; physiological direction left-to-right; by sequence model)
- Alcanivorax borkumensis (strain ATCC 700651 / DSM 11573 / NCIMB 13689 / SK2): cca, Multifunctional CCA protein (Q0VMU8; physiological direction left-to-right; by sequence model)
- Aliivibrio fischeri (strain ATCC 700601 / ES114) (Vibrio fischeri): cca, Multifunctional CCA protein (Q5E2K7; physiological direction left-to-right; by sequence model)
- Aliivibrio fischeri (strain MJ11) (Vibrio fischeri): cca, Multifunctional CCA protein (B5FB77; physiological direction left-to-right; by sequence model)
- Aliivibrio salmonicida (strain LFI1238) (Vibrio salmonicida (strain LFI1238)): cca, Multifunctional CCA protein (B6EM10; physiological direction left-to-right; by sequence model)
- Alkalilimnicola ehrlichii (strain ATCC BAA-1101 / DSM 17681 / MLHE-1): cca, Multifunctional CCA protein (Q0ACP8; physiological direction left-to-right; by sequence model)
- Alteromonas mediterranea (strain DSM 17117 / CIP 110805 / LMG 28347 / Deep ecotype): cca, CCA-adding enzyme (B4RVV4; physiological direction left-to-right; by sequence model)
- Anoxybacillus flavithermus (strain DSM 21510 / WK1): cca, CCA-adding enzyme (B7GHS8; physiological direction left-to-right; by sequence model)
- Aromatoleum aromaticum (strain DSM 19018 / LMG 30748 / EbN1) (Azoarcus sp. (strain EbN1)): cca, Multifunctional CCA protein (Q5P3T0; physiological direction left-to-right; by sequence model)
- Azoarcus olearius: cca, Multifunctional CCA protein (A1K2Q5; physiological direction left-to-right; by sequence model)
- Azotobacter vinelandii (strain DJ / ATCC BAA-1303): cca, Multifunctional CCA protein (C1DIX6; physiological direction left-to-right; by sequence model)
- Bacillus anthracis: cca, CCA-adding enzyme (Q81ST6; physiological direction left-to-right; by sequence model)
- Bacillus anthracis (strain A0248): cca, CCA-adding enzyme (C3P5Q6; physiological direction left-to-right; by sequence model)
- Bacillus anthracis (strain CDC 684 / NRRL 3495): cca, CCA-adding enzyme (C3L8Q3; physiological direction left-to-right; by sequence model)
- Bacillus cereus (strain 03BB102): cca, CCA-adding enzyme (C1EN33; physiological direction left-to-right; by sequence model)
- Bacillus cereus (strain AH187): cca, CCA-adding enzyme (B7HL50; physiological direction left-to-right; by sequence model)
- Bacillus cereus (strain AH820): cca, CCA-adding enzyme (B7JH21; physiological direction left-to-right; by sequence model)
- Bacillus cereus (strain ATCC 10987 / NRS 248): cca, CCA-adding enzyme (Q73AV7; physiological direction left-to-right; by sequence model)
- Bacillus cereus (strain ATCC 14579 / DSM 31 / CCUG 7414 / JCM 2152 / NBRC 15305 / NCIMB 9373 / NCTC 2599 / NRRL B-3711): cca, CCA-adding enzyme (Q81FP0; physiological direction left-to-right; by sequence model)
- Bacillus cereus (strain B4264): cca, CCA-adding enzyme (B7HHU0; physiological direction left-to-right; by sequence model)
- Bacillus cereus (strain G9842): cca, CCA-adding enzyme (B7IPB4; physiological direction left-to-right; by sequence model)
- Bacillus cereus (strain Q1): cca, CCA-adding enzyme (B9IVQ9; physiological direction left-to-right; by sequence model)
- Bacillus cereus (strain ZK / E33L): cca, CCA-adding enzyme (Q63DJ6; physiological direction left-to-right; by sequence model)
- Bacillus cytotoxicus (strain DSM 22905 / CIP 110041 / 391-98 / NVH 391-98): cca, CCA-adding enzyme (A7GN74; physiological direction left-to-right; by sequence model)
- Bacillus licheniformis (strain ATCC 14580 / DSM 13 / JCM 2505 / CCUG 7422 / NBRC 12200 / NCIMB 9375 / NCTC 10341 / NRRL NRS-1264 / Gibson 46): cca, CCA-adding enzyme (Q65I54; physiological direction left-to-right; by sequence model)
- Bacillus mycoides (strain KBAB4) (Bacillus weihenstephanensis): cca, CCA-adding enzyme (A9VME7; physiological direction left-to-right; by sequence model)
- Bacillus pumilus (strain SAFR-032): cca, CCA-adding enzyme (A8FEH9; physiological direction left-to-right; by sequence model)
- Bacillus subtilis (strain 168): cca, CCA-adding enzyme (P42977; physiological direction left-to-right; by sequence model)
- Bacillus thuringiensis subsp. konkukian (strain 97-27): cca, CCA-adding enzyme (Q6HL19; physiological direction left-to-right; by sequence model)
- Bacillus velezensis (strain DSM 23117 / BGSC 10A6 / LMG 26770 / FZB42) (Bacillus amyloliquefaciens subsp. plantarum): cca, CCA-adding enzyme (A7Z5Z6; physiological direction left-to-right; by sequence model)
- Baumannia cicadellinicola subsp. Homalodisca coagulata: cca, Multifunctional CCA protein (Q1LSL7; physiological direction left-to-right; by sequence model)
- Blochmanniella floridana: cca, CCA-adding enzyme (Q7U350; physiological direction left-to-right; by sequence model)
- Blochmanniella pennsylvanica (strain BPEN): cca, CCA-adding enzyme (Q493X4; physiological direction left-to-right; by sequence model)
- Bordetella bronchiseptica (strain ATCC BAA-588 / NCTC 13252 / RB50) (Alcaligenes bronchisepticus): cca, CCA-adding enzyme (Q7U391; physiological direction left-to-right; by sequence model)
- Bordetella parapertussis (strain 12822 / ATCC BAA-587 / NCTC 13253): cca, CCA-adding enzyme (Q7U367; physiological direction left-to-right; by sequence model)
- Bordetella pertussis (strain Tohama I / ATCC BAA-589 / NCTC 13251): cca, CCA-adding enzyme (Q7U358; physiological direction left-to-right; by sequence model)
- Buchnera aphidicola subsp. Acyrthosiphon pisum (strain 5A): cca, CCA-adding enzyme (B8D8L9; physiological direction left-to-right; by sequence model)
- Buchnera aphidicola subsp. Acyrthosiphon pisum (strain APS) (Acyrthosiphon pisum symbiotic bacterium): cca, CCA-adding enzyme (P57169; physiological direction left-to-right; by sequence model)
- Buchnera aphidicola subsp. Acyrthosiphon pisum (strain Tuc7): cca, CCA-adding enzyme (B8D6X3; physiological direction left-to-right; by sequence model)
- Buchnera aphidicola subsp. Baizongia pistaciae (strain Bp): cca, CCA-adding enzyme (Q89B06; physiological direction left-to-right; by sequence model)
- Buchnera aphidicola subsp. Cinara cedri (strain Cc): cca, CCA-adding enzyme (Q058D0; physiological direction left-to-right; by sequence model)
- Buchnera aphidicola subsp. Schizaphis graminum (strain Sg): cca, CCA-adding enzyme (Q8KA53; physiological direction left-to-right; by sequence model)
- Burkholderia ambifaria (strain ATCC BAA-244 / DSM 16087 / CCUG 44356 / LMG 19182 / AMMD) (Burkholderia cepacia (strain AMMD)): cca, Multifunctional CCA protein (Q0BB41; physiological direction left-to-right; by sequence model)
- Burkholderia ambifaria (strain MC40-6): cca, Multifunctional CCA protein (B1YPB3; physiological direction left-to-right; by sequence model)
- Burkholderia cenocepacia (strain ATCC BAA-245 / DSM 16553 / LMG 16656 / NCTC 13227 / J2315 / CF5610) (Burkholderia cepacia (strain J2315)): cca, Multifunctional CCA protein (B4E8K1; physiological direction left-to-right; by sequence model)
- Burkholderia cenocepacia (strain HI2424): cca, Multifunctional CCA protein (A0KBA2; physiological direction left-to-right; by sequence model)
- Burkholderia lata (strain ATCC 17760 / DSM 23089 / LMG 22485 / NCIMB 9086 / R18194 / 383): cca, Multifunctional CCA protein (Q39C44; physiological direction left-to-right; by sequence model)
- Burkholderia mallei (strain ATCC 23344): cca, Multifunctional CCA protein (Q62EU1; physiological direction left-to-right; by sequence model)
- Burkholderia mallei (strain NCTC 10229): cca, Multifunctional CCA protein (A2S800; physiological direction left-to-right; by sequence model)
- Burkholderia mallei (strain NCTC 10247): cca, Multifunctional CCA protein (A3MRJ1; physiological direction left-to-right; by sequence model)
- Burkholderia mallei (strain SAVP1): cca, Multifunctional CCA protein (A1V7S8; physiological direction left-to-right; by sequence model)
- Burkholderia multivorans (strain ATCC 17616 / 249): cca, Multifunctional CCA protein (A9ABP3; physiological direction left-to-right; by sequence model)
- Burkholderia orbicola (strain AU 1054): cca, Multifunctional CCA protein (Q1BST9; physiological direction left-to-right; by sequence model)
- Burkholderia orbicola (strain MC0-3): cca, Multifunctional CCA protein (B1JZZ7; physiological direction left-to-right; by sequence model)
- Burkholderia pseudomallei (strain 1106a): cca, Multifunctional CCA protein (A3NQD4; physiological direction left-to-right; by sequence model)
- Burkholderia pseudomallei (strain 668): cca, Multifunctional CCA protein (A3N4P2; physiological direction left-to-right; by sequence model)
- Burkholderia pseudomallei (strain K96243): cca, Multifunctional CCA protein (Q63YC3; physiological direction left-to-right; by sequence model)
- Burkholderia vietnamiensis (strain G4 / LMG 22486) (Burkholderia cepacia (strain R1808)): cca, Multifunctional CCA protein (A4JIK4; physiological direction left-to-right; by sequence model)
- Chromobacterium violaceum (strain ATCC 12472 / DSM 30191 / JCM 1249 / CCUG 213 / NBRC 12614 / NCIMB 9131 / NCTC 9757 / MK): cca, Multifunctional CCA protein (Q7MBF4; physiological direction left-to-right; by sequence model)
- Citrobacter koseri (strain ATCC BAA-895 / CDC 4225-83 / SGSC4696): cca, Multifunctional CCA protein (A8APT7; physiological direction left-to-right; by sequence model)
- Coxiella burnetii (strain Dugway 5J108-111): cca, CCA-adding enzyme (A9KEZ9; physiological direction left-to-right; by sequence model)
- Coxiella burnetii (strain RSA 331 / Henzerling II): cca, CCA-adding enzyme (A9NAS1; physiological direction left-to-right; by sequence model)
- Coxiella burnetii (strain RSA 493 / Nine Mile phase I): cca, CCA-adding enzyme (Q820V9; physiological direction left-to-right; by sequence model)
- Cronobacter sakazakii (strain ATCC BAA-894) (Enterobacter sakazakii): cca, Multifunctional CCA protein (A7MJU1; physiological direction left-to-right; by sequence model)
- Cupriavidus metallidurans (strain ATCC 43123 / DSM 2839 / NBRC 102507 / CH34) (Ralstonia metallidurans): cca, Multifunctional CCA protein (Q1LS11; physiological direction left-to-right; by sequence model)
- Cupriavidus necator (strain ATCC 17699 / DSM 428 / KCTC 22496 / NCIMB 10442 / H16 / Stanier 337) (Ralstonia eutropha): cca, Multifunctional CCA protein (Q0KF16; physiological direction left-to-right; by sequence model)
- Cupriavidus pinatubonensis (strain JMP 134 / LMG 1197) (Cupriavidus necator (strain JMP 134)): cca, Multifunctional CCA protein (Q476S9; physiological direction left-to-right; by sequence model)
- Cupriavidus taiwanensis (strain DSM 17343 / BCRC 17206 / CCUG 44338 / CIP 107171 / LMG 19424 / R1) (Ralstonia taiwanensis (strain LMG 19424)): cca, Multifunctional CCA protein (B2AGH1; physiological direction left-to-right; by sequence model)
- Danio rerio (Zebrafish) (Brachydanio rerio): trnt1, CCA tRNA nucleotidyltransferase 1, mitochondrial (F6NXI9; physiological direction left-to-right; by similarity)
- Dechloromonas aromatica (strain RCB): cca, Multifunctional CCA protein (Q477X0; physiological direction left-to-right; by sequence model)
- Ectopseudomonas mendocina (strain ymp) (Pseudomonas mendocina): cca, Multifunctional CCA protein (A4XZK2; physiological direction left-to-right; by sequence model)
- Edwardsiella ictaluri (strain 93-146): cca, Multifunctional CCA protein (C5BHG5; physiological direction left-to-right; by sequence model)
- Enterobacter sp. (strain 638): cca, Multifunctional CCA protein (A4WEI8; physiological direction left-to-right; by sequence model)
- Enterococcus faecalis (strain ATCC 700802 / V583): cca, CCA-adding enzyme (Q834S5; physiological direction left-to-right; by sequence model)
- Erwinia tasmaniensis (strain DSM 17950 / CFBP 7177 / CIP 109463 / NCPPB 4357 / Et1/99): cca, Multifunctional CCA protein (B2VGJ4; physiological direction left-to-right; by sequence model)
- Escherichia coli (strain 55989 / EAEC): cca, Multifunctional CCA protein (B7LGZ2; physiological direction left-to-right; by sequence model)
- Escherichia coli (strain ATCC 8739 / DSM 1576 / NBRC 3972 / NCIMB 8545 / WDCM 00012 / Crooks): cca, Multifunctional CCA protein (B1IRR0; physiological direction left-to-right; by sequence model)
- Escherichia coli (strain K12 / DH10B): cca, Multifunctional CCA protein (B1XG61; physiological direction left-to-right; by sequence model)
- Escherichia coli (strain K12 / MC4100 / BW2952): cca, Multifunctional CCA protein (C4ZQX3; physiological direction left-to-right; by sequence model)
- Escherichia coli (strain SE11): cca, Multifunctional CCA protein (B6I427; physiological direction left-to-right; by sequence model)
- Escherichia coli (strain SMS-3-5 / SECEC): cca, Multifunctional CCA protein (B1LF48; physiological direction left-to-right; by sequence model)
- Escherichia coli (strain UTI89 / UPEC): cca, Multifunctional CCA protein (Q1R6S5; physiological direction left-to-right; by sequence model)
- Escherichia coli O127:H6 (strain E2348/69 / EPEC): cca, Multifunctional CCA protein (B7UIW4; physiological direction left-to-right; by sequence model)
- Escherichia coli O139:H28 (strain E24377A / ETEC): cca, Multifunctional CCA protein (A7ZRT7; physiological direction left-to-right; by sequence model)
- Escherichia coli O157:H7: cca, Multifunctional CCA protein (Q8XBL4; physiological direction left-to-right; by sequence model)
- Escherichia coli O157:H7 (strain EC4115 / EHEC): cca, Multifunctional CCA protein (B5YR96; physiological direction left-to-right; by sequence model)
- Escherichia coli O17:K52:H18 (strain UMN026 / ExPEC): cca, Multifunctional CCA protein (B7ND45; physiological direction left-to-right; by sequence model)
- Escherichia coli O1:K1 / APEC: cca, Multifunctional CCA protein (A1AFX8; physiological direction left-to-right; by sequence model)
- Escherichia coli O45:K1 (strain S88 / ExPEC): cca, Multifunctional CCA protein (B7MAD3; physiological direction left-to-right; by sequence model)
- Escherichia coli O6:H1 (strain CFT073 / ATCC 700928 / UPEC): cca, Multifunctional CCA protein (Q8CXX6; physiological direction left-to-right; by sequence model)
- Escherichia coli O6:K15:H31 (strain 536 / UPEC): cca, Multifunctional CCA protein (Q0TD50; physiological direction left-to-right; by sequence model)
- Escherichia coli O7:K1 (strain IAI39 / ExPEC): cca, Multifunctional CCA protein (B7NJR9; physiological direction left-to-right; by sequence model)
- Escherichia coli O8 (strain IAI1): cca, Multifunctional CCA protein (B7LZK6; physiological direction left-to-right; by sequence model)
- Escherichia coli O81 (strain ED1a): cca, Multifunctional CCA protein (B7N0K6; physiological direction left-to-right; by sequence model)
- Escherichia coli O9:H4 (strain HS): cca, Multifunctional CCA protein (A8A4L0; physiological direction left-to-right; by sequence model)
- Escherichia fergusonii (strain ATCC 35469 / DSM 13698 / CCUG 18766 / IAM 14443 / JCM 21226 / LMG 7866 / NBRC 102419 / NCTC 12128 / CDC 0568-73): cca, Multifunctional CCA protein (B7LQD4; physiological direction left-to-right; by sequence model)
- Francisella novicida: cca, CCA tRNA nucleotidyltransferase (Q47907; physiological direction left-to-right; by similarity)
- Francisella tularensis subsp. novicida (strain ATCC 15482 / CCUG 33449 / U112): cca, CCA-adding enzyme (A0Q8A2; physiological direction left-to-right; by sequence model)
- Francisella tularensis subsp. tularensis (strain FSC 198): cca, CCA-adding enzyme (Q14JW7; physiological direction left-to-right; by sequence model)
- Francisella tularensis subsp. tularensis (strain SCHU S4 / Schu 4): cca, CCA-adding enzyme (Q5NIG4; physiological direction left-to-right; by sequence model)
- Geobacillus kaustophilus (strain HTA426): cca, CCA-adding enzyme (Q5KXX0; physiological direction left-to-right; by sequence model)
- Geobacillus sp. (strain WCH70): cca, CCA-adding enzyme (C5D3B5; physiological direction left-to-right; by sequence model)
- Geobacillus stearothermophilus (Bacillus stearothermophilus): cca, CCA-adding enzyme (Q7SIB1; physiological direction left-to-right; by sequence model)
- Geobacillus thermodenitrificans (strain NG80-2): cca, CCA-adding enzyme (A4IQ63; physiological direction left-to-right; by sequence model)
- Haemophilus ducreyi (strain 35000HP / ATCC 700724): cca, Multifunctional CCA protein (Q9L7A3; physiological direction left-to-right; by sequence model)
- Haemophilus influenzae (strain ATCC 51907 / DSM 11121 / KW20 / Rd): cca, Multifunctional CCA protein (P45269; physiological direction left-to-right; by sequence model)
- Haemophilus influenzae (strain PittEE): cca, Multifunctional CCA protein (A5UCK0; physiological direction left-to-right; by sequence model)
- Haemophilus influenzae (strain PittGG): cca, Multifunctional CCA protein (A5UJ23; physiological direction left-to-right; by sequence model)
- Hahella chejuensis (strain KCTC 2396): cca, Multifunctional CCA protein (Q2SM94; physiological direction left-to-right; by sequence model)
- Haloarcula marismortui (strain ATCC 43049 / DSM 3752 / JCM 8966 / VKM B-1809) (Halobacterium marismortui): cca, CCA-adding enzyme (Q5V030; physiological direction left-to-right; by sequence model)
- Halobacterium salinarum (strain ATCC 29341 / DSM 671 / R1): cca, CCA-adding enzyme (B0R2Q7; physiological direction left-to-right; by sequence model)
- Halobacterium salinarum (strain ATCC 700922 / JCM 11081 / NRC-1) (Halobacterium halobium): cca, CCA-adding enzyme (Q9HSP6; physiological direction left-to-right; by sequence model)
- Halorhodospira halophila (strain DSM 244 / SL1) (Ectothiorhodospira halophila (strain DSM 244 / SL1)): cca, Multifunctional CCA protein (A1WZI2; physiological direction left-to-right; by sequence model)
- Halorubrum lacusprofundi (strain ATCC 49239 / DSM 5036 / JCM 8891 / ACAM 34): cca, CCA-adding enzyme (B9LS95; physiological direction left-to-right; by sequence model)
- Hamiltonella defensa subsp. Acyrthosiphon pisum (strain 5AT): cca, CCA-adding enzyme (C4K6G4; physiological direction left-to-right; by sequence model)
- Herminiimonas arsenicoxydans: cca, Multifunctional CCA protein (A4G969; physiological direction left-to-right; by sequence model)
- Hydrogenovibrio crunogenus (strain DSM 25203 / XCL-2) (Thiomicrospira crunogena): cca, Multifunctional CCA protein (Q31J37; physiological direction left-to-right; by sequence model)
- Idiomarina loihiensis (strain ATCC BAA-735 / DSM 15497 / L2-TR): cca, CCA-adding enzyme (Q5QY23; physiological direction left-to-right; by sequence model)
- Janthinobacterium sp. (strain Marseille) (Minibacterium massiliensis): cca, Multifunctional CCA protein (A6T2Y3; physiological direction left-to-right; by sequence model)
- Klebsiella pneumoniae subsp. pneumoniae (strain ATCC 700721 / MGH 78578): cca, Multifunctional CCA protein (A6TE35; physiological direction left-to-right; by sequence model)
- Klebsiella variicola (strain 342) (Klebsiella pneumoniae): cca, Multifunctional CCA protein (B5XU35; physiological direction left-to-right; by sequence model)
- Lacticaseibacillus casei (strain BL23) (Lactobacillus casei): cca, CCA-adding enzyme (B3WE84; physiological direction left-to-right; by sequence model)
- Lacticaseibacillus paracasei (strain ATCC 334 / BCRC 17002 / CCUG 31169 / CIP 107868 / KCTC 3260 / NRRL B-441) (Lactobacillus paracasei): cca, CCA-adding enzyme (Q039G0; physiological direction left-to-right; by sequence model)
- Lactiplantibacillus plantarum (strain ATCC BAA-793 / NCIMB 8826 / WCFS1) (Lactobacillus plantarum): cca, CCA-adding enzyme (Q88W02; physiological direction left-to-right; by sequence model)
- Lactobacillus acidophilus (strain ATCC 700396 / NCK56 / N2 / NCFM): cca, CCA-adding enzyme (Q5FKF0; physiological direction left-to-right; by sequence model)
- Lactobacillus delbrueckii subsp. bulgaricus (strain ATCC 11842 / DSM 20081 / BCRC 10696 / JCM 1002 / NBRC 13953 / NCIMB 11778 / NCTC 12712 / WDCM 00102 / Lb 14): cca, CCA-adding enzyme (Q1G9U3; physiological direction left-to-right; by sequence model)
- Lactobacillus delbrueckii subsp. bulgaricus (strain ATCC BAA-365 / Lb-18): cca, CCA-adding enzyme (Q049Z4; physiological direction left-to-right; by sequence model)
- Lactobacillus gasseri (strain ATCC 33323 / DSM 20243 / BCRC 14619 / CIP 102991 / JCM 1131 / KCTC 3163 / NCIMB 11718 / NCTC 13722 / AM63): cca, CCA-adding enzyme (Q043S5; physiological direction left-to-right; by sequence model)
- Lactobacillus helveticus (strain DPC 4571): cca, CCA-adding enzyme (A8YV39; physiological direction left-to-right; by sequence model)
- Lactobacillus johnsonii (strain CNCM I-12250 / La1 / NCC 533): cca, CCA-adding enzyme (Q74JK7; physiological direction left-to-right; by sequence model)
- Lactococcus lactis subsp. cremoris (strain MG1363): cca, CCA-adding enzyme (A2RJT1; physiological direction left-to-right; by sequence model)
- Lactococcus lactis subsp. cremoris (strain SK11): cca, CCA-adding enzyme (Q02Y22; physiological direction left-to-right; by sequence model)
- Lactococcus lactis subsp. lactis (strain IL1403) (Streptococcus lactis): cca, CCA-adding enzyme (Q9CFC2; physiological direction left-to-right; by sequence model)
- Laribacter hongkongensis (strain HLHK9): cca, Multifunctional CCA protein (C1DAG2; physiological direction left-to-right; by sequence model)
- Latilactobacillus sakei subsp. sakei (strain 23K) (Lactobacillus sakei subsp. sakei): cca, CCA-adding enzyme (Q38WX5; physiological direction left-to-right; by sequence model)
- Legionella pneumophila (strain Lens): cca, Multifunctional CCA protein (Q5WT58; physiological direction left-to-right; by sequence model)
- Legionella pneumophila (strain Paris): cca, Multifunctional CCA protein (Q5X1E5; physiological direction left-to-right; by sequence model)
- Legionella pneumophila subsp. pneumophila (strain Philadelphia 1 / ATCC 33152 / DSM 7513): cca, Multifunctional CCA protein (Q5ZRX9; physiological direction left-to-right; by sequence model)
- Leptothrix cholodnii (strain ATCC 51168 / LMG 8142 / SP-6) (Leptothrix discophora (strain SP-6)): cca, Multifunctional CCA protein (B1Y634; physiological direction left-to-right; by sequence model)
- Leuconostoc citreum (strain KM20): cca, CCA-adding enzyme (B1MYC1; physiological direction left-to-right; by sequence model)
- Leuconostoc mesenteroides subsp. mesenteroides (strain ATCC 8293 / DSM 20343 / BCRC 11652 / CCM 1803 / JCM 6124 / NCDO 523 / NBRC 100496 / NCIMB 8023 / NCTC 12954 / NRRL B-1118 / 37Y): cca, CCA-adding enzyme (Q03Y57; physiological direction left-to-right; by sequence model)
- Levilactobacillus brevis (strain ATCC 367 / BCRC 12310 / CIP 105137 / JCM 1170 / LMG 11437 / NCIMB 947 / NCTC 947) (Lactobacillus brevis): cca, CCA-adding enzyme (Q03S97; physiological direction left-to-right; by sequence model)
- Ligilactobacillus salivarius (strain UCC118) (Lactobacillus salivarius): cca, CCA-adding enzyme (Q1WU19; physiological direction left-to-right; by sequence model)
- Limosilactobacillus fermentum (strain NBRC 3956 / LMG 18251) (Lactobacillus fermentum): cca, CCA-adding enzyme (B2GC39; physiological direction left-to-right; by sequence model)
- Limosilactobacillus reuteri (strain DSM 20016) (Lactobacillus reuteri): cca, CCA-adding enzyme (A5VJK7; physiological direction left-to-right; by sequence model)
- Limosilactobacillus reuteri subsp. reuteri (strain JCM 1112) (Lactobacillus reuteri): cca, CCA-adding enzyme (B2G721; physiological direction left-to-right; by sequence model)
- Listeria innocua serovar 6a (strain ATCC BAA-680 / CLIP 11262): cca, CCA-adding enzyme (Q92AA3; physiological direction left-to-right; by sequence model)
- Listeria monocytogenes serotype 4a (strain HCC23): cca, CCA-adding enzyme (B8DC21; physiological direction left-to-right; by sequence model)
- Listeria monocytogenes serotype 4b (strain CLIP80459): cca, CCA-adding enzyme (C1KWK5; physiological direction left-to-right; by sequence model)
- Listeria monocytogenes serotype 4b (strain F2365): cca, CCA-adding enzyme (Q71YB0; physiological direction left-to-right; by sequence model)
- Listeria monocytogenes serovar 1/2a (strain ATCC BAA-679 / EGD-e): cca, CCA-adding enzyme (Q8Y5Z8; physiological direction left-to-right; by sequence model)
- Listeria welshimeri serovar 6b (strain ATCC 35897 / DSM 20650 / CCUG 15529 / CIP 8149 / NCTC 11857 / SLCC 5334 / V8): cca, CCA-adding enzyme (A0AK10; physiological direction left-to-right; by sequence model)
- Mannheimia succiniciproducens (strain KCTC 0769BP / MBEL55E): cca, Multifunctional CCA protein (Q65Q41; physiological direction left-to-right; by sequence model)
- Marinobacter nauticus (strain ATCC 700491 / DSM 11845 / VT8) (Marinobacter aquaeolei): cca, CCA-adding enzyme (A1U5G5; physiological direction left-to-right; by sequence model)
- Methanocaldococcus jannaschii (strain ATCC 43067 / DSM 2661 / JAL-1 / JCM 10045 / NBRC 100440) (Methanococcus jannaschii): cca, CCA-adding enzyme (Q58511; physiological direction left-to-right; by sequence model)
- Methanococcus maripaludis (strain C5 / ATCC BAA-1333): cca, CCA-adding enzyme (A4FXY2; physiological direction left-to-right; by sequence model)
- Methanococcus maripaludis (strain C7 / ATCC BAA-1331): cca, CCA-adding enzyme (A6VFP0; physiological direction left-to-right; by sequence model)
- Methanococcus maripaludis (strain DSM 14266 / JCM 13030 / NBRC 101832 / S2 / LL): cca, CCA-adding enzyme (Q6LYP1; physiological direction left-to-right; by sequence model)
- Methanopyrus kandleri (strain AV19 / DSM 6324 / JCM 9639 / NBRC 100938): cca, CCA-adding enzyme (Q8TGY5; physiological direction left-to-right; by sequence model)

These participants make up RHEA:76235: a tRNA with a 3' CCA end + 2 CTP + ATP = a tRNA with a 3' CCACCA end + 3 diphosphate
Gene Ontology function: GO:0160016 CCACCA tRNA nucleotidyltransferase activity (part 1 of 2)
